Relations of Homo sapiens ICOSLG in PhosphoSitePlus, through Pathway Commons

ICOSLG has its phosphorylation controlled by PRKCA [PMID 24837102].